Kinase: Camk2a (calcium/calmodulin-dependent protein kinase II alpha)
Species: Mus musculus
Database: PhosphoSitePlus kinase-substrate dataset
Notation: residue and position, then seven residues on each side, with modifiable residues in lower case

Substrates (51):
- Abi1 (abl interactor 1): S88 SQLRRMEsSINHISQ (in vivo, human kinase); S88 SQLRRMEsSINHISQ (in vitro, rat kinase)
- Adcy3 (adenylate cyclase 3): S1077 NVASRMEsTGVMGNI in Guanylate_cyc (in vivo)
- Ano1 (anoctamin 1, calcium activated chloride channel): S471 EKSLRKEsRNKETDK in Anoctamin (in vivo, human kinase); S673 YLKLRRQsPSDREEY in Anoctamin (in vivo)
- Cacna1c (calcium channel, voltage-dependent, L type, alpha 1C subunit): S1545 VACKRLVsMNMPLNS in GPHH (in vitro, human kinase); S1487 DYLTRDWsILGPHHL in Ion_trans (in vitro, human kinase); S1545 VACKRLVsMNMPLNS in GPHH (in vivo); S1487 DYLTRDWsILGPHHL in Ion_trans (in vivo)
- Camk2a (calcium/calmodulin-dependent protein kinase II alpha): T286 sCMHRQEtVDCLkkF (in vivo, human kinase); T305 kLkGAILttMLAtRN (in vitro); T286 sCMHRQEtVDCLkkF (in vivo and in vitro); T306 LkGAILttMLAtRNF (in vitro)
- Cpeb3 (cytoplasmic polyadenylation element binding protein 3): S298 sPLKKPFssNVIAPP (in vivo, human kinase); T446 ssGLssPtRCQNGER (in vivo, human kinase); S419 YGRRRGRssLFPFED (in vivo and in vitro, human kinase); S420 GRRRGRssLFPFEDA (in vivo and in vitro, human kinase); S299 PLKKPFssNVIAPPK (in vivo, human kinase); S291 PsPLNPIsPLKKPFs (in vivo, human kinase); S443 QALssGLssPtRCQN (in vivo, human kinase)
- Creb1 (cAMP responsive element binding protein 1): S119 EILsRRPsyRkILND in pKID (in vivo, human kinase)
- Crem (cAMP responsive element modulator): S133 EILSRRPsYRKILNE in pKID (in vitro)
- Dnm1l (dynamin 1-like): S622 PIPIMPAsPQKGHAV (in vivo); S622 PIPIMPAsPQKGHAV (in vitro, rat kinase)
- Dpysl2 (dihydropyrimidinase-like 2): T555 DNIPRRttQRIVAPP (in vivo and in vitro, human kinase)
- Fosb (Fos B proto-oncogene, AP-1 transcription factor subunit): T149 PRRPREEtLTPEEEE (in vitro, human kinase); T180 RNRRRELtDRLQAET in bZIP_1 (in vitro, human kinase); S27 SAESQYLsSVDSFGS (in vivo, human kinase); T149 PRRPREEtLTPEEEE (in vivo); S27 SAESQYLsSVDSFGS (in vitro)
- Gabbr1 (gamma-aminobutyric acid type B receptor subunit 1): S867 ITRGEWQsEAQDtMK (in vitro, human kinase); S867 ITRGEWQsEAQDtMK (in vivo)
- Gabrb1 (gamma-aminobutyric acid type A receptor subunit beta 1): S434 GRIRRRAsQLKVKIP in Neur_chan_memb (in vitro, rat kinase); S409 IQyRKPLssREGFGR in Neur_chan_memb (in vitro, rat kinase)
- Gabrb3 (GABRB3, gamma-aminobutyric acid type A receptor subunit beta 3): S406 GIQYRKQsMPKEGHG in Neur_chan_memb (in vivo, rat kinase)
- Gabrg2 (gamma-aminobutyric acid type A receptor, subunit gamma 2): S393 TIDIRPRsAtIQMNN in Neur_chan_memb (in vitro, rat kinase); S381 NPLLRMFsFKAPTID in Neur_chan_memb (in vitro, rat kinase); T395 DIRPRsAtIQMNNAT in Neur_chan_memb (in vitro, rat kinase)
- Gjc1 (gap junction protein, gamma 1): S381 SKSGSNKssIssKsG (in vitro, human kinase); S384 GSNKssIssKsGDGK (in vitro, human kinase); S326 AQEQQYGsHEEHLPA (in vitro, human kinase); S382 KSGSNKssIssKsGD (in vitro, human kinase); S385 SNKssIssKsGDGKT (in vitro, human kinase); T337 HLPADLEtLQREIRM (in vitro, human kinase); S387 KssIssKsGDGKTsV (in vitro, human kinase); S393 KsGDGKTsVWI____ (in vitro, human kinase)
- Gria1 (glutamate receptor, ionotropic, AMPA1 (alpha 1)): S849 FCLIPQQsINEAIRt (in vitro, human kinase); S849 FCLIPQQsINEAIRt (in vivo and in vitro); T858 NEAIRtstLPRNsGA (in vitro)
- Grin2a (glutamate receptor, ionotropic, NMDA2A (epsilon 1)): S1459 RVYKKMPsIEsDV__ in NMDAR2_C (in vivo and in vitro, human kinase)
- Grin2b (glutamate receptor, ionotropic, NMDA2B (epsilon 2)): S1303 NKLRRQHsyDtFVDL in NMDAR2_C (in vitro)
- Homer1 (homer scaffolding protein 1): S117 ARLAKEKsQEKMELT (in vivo)
- Homer2 (homer scaffolding protein 2): S117 ARLARDKsQEKTEtS (in vivo, human kinase); S216 EQWKRQFsICRDEND (in vivo, human kinase); S216 EQWKRQFsICRDEND (in vivo)
- Il6st (interleukin 6 signal transducer): S780 QVFSRsEstQPLLDs (in vivo and in vitro)
- Itgb1 (integrin beta 1 (fibronectin receptor beta)): T788 PIyksAVttVVNPky in Integrin_b_cyt (in vivo); T789 IyksAVttVVNPkyE in Integrin_b_cyt (in vivo)
- Kdr (kinase insert domain protein receptor): S982 FVEEKSLsDVEEEEA in PK_Tyr_Ser-Thr (in vivo, human kinase)
- Kif17 (kinesin family member 17): S1029 SKAKRKKsKNSFGGE (in vivo, human kinase); S1029 SKAKRKKsKNSFGGE (in vivo and in vitro)
- Kif3a (kinesin family member 3A): S698 KPEtVIDsLLQ____ (in vitro, human kinase); T694 KRsAKPEtVIDsLLQ (in vitro, human kinase)
- Mcu (mitochondrial calcium uniporter): S56 TAHQRPAsWQSVGAA (in vivo, human kinase); S91 VISVRLPsRRERCQF (in vivo, human kinase); S91 VISVRLPsRRERCQF (in vivo)
- Mybpc3 (myosin binding protein C, cardiac): S410 GsKYIFEsVGAkRTL in I-set (in vitro); S47 VRWQRDGsDItANDK in I-set (in vitro); S210 QHLQLHDsyDRASKV in I-set (in vitro); S25 SAEVTAGsAAVFEAE in I-set (in vitro); S282 AGAGRRtsDsHEDAG (in vitro); T50 QRDGsDItANDKYGL in I-set (in vitro); T380 KGHkIRLtVELADPD in I-set (in vitro); T290 DsHEDAGtPDFSsLL (in vitro); S302 sLLKKRDsFRRDskL (in vivo and in vitro); S307 RDsFRRDskLEAPAE (in vitro); S105 APPEkAEsEVAPGAP (in vitro); S273 RsAFRRtsLAGAGRR (in vitro)
- Myo5a (myosin VA): S1650 GLRKRtssIADEGty (in vitro)
- Myog (myogenin): T87 VDRRRAAtLREKRRL in HLH (in vitro, rat kinase)
- Nefl (neurofilament, light polypeptide): S58 LsVRRsyssSSGsLM in Filament_head (in vivo)
- Nlgn1 (neuroligin 1): T739 CSPQRTTtNDLTHAP (in vivo and in vitro, human kinase)
- Nos3 (nitric oxide synthase 3, endothelial cell): S1176 TSRIRtQsFsLQERQ (in vivo, human kinase)
- Pdc (phosducin): S54 KEILRQMsSPQSRDD in Phosducin (in vitro, human kinase)
- Pea15a (proliferation and apoptosis adaptor protein 15A): S116 KDIIRQPsEEEIIKL (in vivo and in vitro)
- Pln (phospholamban): T17 SAIRRAstIEMPQQA in Phospholamban (in vivo, human kinase); T17 SAIRRAstIEMPQQA in Phospholamban (in vivo and in vitro); S16 RSAIRRAstIEMPQQ in Phospholamban (in vitro)
- Ptk2 (PTK2 protein tyrosine kinase 2): S843 DVRLsRGsIDREDGS (in vitro, human kinase); S843 DVRLsRGsIDREDGS (in vivo)
- Ptpra (protein tyrosine phosphatase receptor type A): S180 QAGsHSNsFRLSNGR (in vitro, human kinase); S204 PLLARsPstNRKYPP (in vitro, human kinase); S204 PLLARsPstNRKYPP (in vivo); S180 QAGsHSNsFRLSNGR (in vivo)
- Ryr2 (ryanodine receptor 2, cardiac): S2813 IsQtsQVsIDAAHGY (in vivo, human kinase); S2807 YNRTRRIsQtsQVsI (in vivo, human kinase); S2813 IsQtsQVsIDAAHGY (in vivo and in vitro)
- Scn5a (sodium channel, voltage-gated, type V, alpha): S571 PWPLRRPsTQGQPGF in Na_trans_cytopl (in vivo, human kinase); S571 PWPLRRPsTQGQPGF in Na_trans_cytopl (in vivo)
- Sln (sarcolipin): T5 ___MERStQELFINF in Sarcolipin (in vitro, human kinase)
- Smarca2 (SWI/SNF related BAF chromatin remodeling complex subunit ATPase 2): S1382 RPPAEKLsPNPPKLT (in vivo, human kinase)
- Stmn1 (stathmin 1): S16 KELEKRAsGQAFELI in Stathmin (in vivo)
- Stx3 (syntaxin 3): T14 QLKAKQLtQDDDTDE (in vitro)
- Syn1 (synapsin I): S605 AGPtRQAsQAGPGPr (in vivo, human kinase); S605 AGPTRQAsQAGPGPR (in vivo); S605 AGPtRQAsQAGPGPr (in vitro, rat kinase)
- Syngap1 (synaptic Ras GTPase activating protein 1 homolog (rat)): S1135 PSItKQHsQtPstLN in DUF3498 (in vitro, human kinase); S1162 VSNMPHLsADIESAH in DUF3498 (in vitro, human kinase); S766 MMRDLNssIDLQSFM in DUF3498 (in vitro, human kinase); S752 PMVLRGPsAEMQGyM in DUF3498 (in vitro, human kinase); S1222 EYERRLLsQEEQTSk in DUF3498 (in vitro, human kinase); S1111 QsLskEGsIGGsGGs in DUF3498 (in vitro, human kinase); S1107 RPRQQsLskEGsIGG in DUF3498 (in vitro, human kinase); S1105 PARPRQQsLskEGsI in DUF3498 (in vitro, human kinase); S780 MARGLNSsMDMARLP in DUF3498 (in vitro, human kinase)
- Tph2 (tryptophan hydroxylase 2): S19 YWARRGLsLDSAVPE (in vitro, human kinase)
- Trpc6 (transient receptor potential cation channel, subfamily C, member 6): T487 RQLFRMKtSCFSWME in Ion_trans; TM (in vivo, human kinase)
- Vamp2 (vesicle-associated membrane protein 2): S61 LERDQkLsELDDRAD in Synaptobrevin (in vitro, rat kinase)
- Vim (vimentin): S83 GVRLLQDsVdFsLAD in Filament_head (in vivo); S83 GVRLLQDsVdFsLAD in Filament_head (in vitro, rat kinase); S39 TTsTRTysLGsALRP in Filament_head (in vitro, rat kinase)
- Wee2 (WEE1 homolog 2 (S. pombe)): S15 QGLNKKLsFSFCEED (in vivo and in vitro, human kinase)
